EMILIN-1 and proliferation
“Unraveling EMILIN-1: A Multifunctional ECM Protein with Tumor-Suppressive Roles” Mechanistic Insights into Cancer Protection Through Signaling Modulation and Lymphangiogenesis Control. Samanta Muzzin, et al. Cells. 2025 Jul;14(13). PMC12249408, F2

EMILIN-1 and proliferation. The illustration depicts the molecular mechanisms through which EMILIN-1 regulates cell proliferation. Under physiological conditions, TGF-β exerts a cytostatic effect primarily by inducing Smad2 phosphorylation at Ser465/467 and modulating the PI3K/Akt pathway by regulating PTEN expression. EMILIN-1 disrupts this signaling by binding specifically to the pro-TGF-β precursor, thereby inhibiting its extracellular maturation. In addition, EMILIN-1 interacts with α4β1 and α9β1 integrins via the E955 (E954 in humans) residue of each of its monomers, promoting PTEN activation and suppressing the pro-proliferative ERK1/2 pathway. Through this dual mechanism, EMILIN-1 counteracts TGF-β–driven proliferative signaling. In the absence of EMILIN-1, the unregulated maturation of TGF-β leads to increased levels of its active form, while α4/α9β1 integrins are no longer engaged, resulting in PTEN downregulation. This contributes to enhanced activation of proliferative signaling pathways, including pAkt and pERK1/2. Additionally, activation of α4β1 integrin by the gC1q domain stimulates FAK, leading to an increase in HRasGTP levels and its subsequent ubiquitination (HRasGTP-Ub). HRasGTP inactivation, together with low basal intracellular Ca2+ levels, contributes to decreased ERK1/2 phosphorylation and reduced cell proliferation. Created with BioRender.com

Candidate Homo sapiens genes, from OCR of the figure and alias matching: SMAD2, PTEN, HRAS
